A lipid-related gene of Rattus norvegicus (LIPID MAPS Proteome Database).

Similarity: Belongs to the ABC transporter superfamily
KEGG pathways: ABC transporters
Reactome pathways: ABC-family proteins mediated transport; Disease; Diseases associated with visual transduction; Signal Transduction; The canonical retinoid cycle in rods (twilight vision); Transmembrane transport of small molecules; Visual phototransduction
GO function: ATPase activity, coupled to transmembrane movement of substances (IEA); ATP binding (IEA); phospholipid-translocating ATPase activity (IEA)
GO process: phospholipid transfer to membrane (IEA); photoreceptor cell maintenance (IEA); visual perception (IEA)
GO component: integral component of plasma membrane (IEA)
Domains: AAA+ ATPase domain; ABC transporter A, ABCA; ABC transporter, conserved site; ABC_transporter-like; P-loop containing nucleoside triphosphate hydrolase; Retinal-specific ATP-binding cassette transporter

The entry described above is Abca4, ATP-binding cassette, subfamily A (ABC1), member 4 (Rattus norvegicus).